Organism: Homo sapiens
Source: CollecTRI2
Regulator class: DNA-binding transcription factor
Content: signed links from curated resources and from text mining of abstracts (ExTRI2); counts in brackets are statements of an increase or a decrease

Activated targets (4):
- POU3F1 (POU class 3 homeobox 1): ExTRI2; PMID 37488353
- POU5F1 (POU class 5 homeobox 1): ExTRI2; PMID 22485183
- DPPA3 (developmental pluripotency associated 3): ExTRI2 (2 up, 0 down); PMID 37488353
- NANOG (Nanog homeobox): ExTRI2; PMID 22485183

Repressed targets (2):
- LEFTY1 (left-right determination factor 1): ExTRI2, NTNU Curated (0 up, 2 down); PMID 24161396
- OTX2 (orthodenticle homeobox 2): ExTRI2; PMID 37488353

Targets with no sign in the literature, given a positive sign by the database's default rules (5):
- EHMT2 (euchromatic histone lysine methyltransferase 2): ExTRI2; PMID 37511136
- KDM4A (lysine demethylase 4A): ExTRI2; PMID 37511136
- KLF4 (KLF transcription factor 4): ExTRI2; PMID 24161396
- SETDB1 (SET domain bifurcated histone lysine methyltransferase 1): ExTRI2; PMID 37511136
- SUV39H1 (SUV39H1 histone lysine methyltransferase): ExTRI2; PMID 37511136

Regulator: ZNF296 (zinc finger protein 296)
